ALCAM (activated leukocyte cell adhesion molecule)
Signalling relations curated in SPIKE. Organism: Homo sapiens.

Interacts with: EGFR (Y2H) [PMID 17145710]